A compound

## Properties
* Formula: C10H16O2
* Exact mass: 168.1150
* Mol weight: 168.23

## Classification
* Lipids > PR  Prenol lipids > PR01 Isoprenoids > PR0102 C10 isoprenoids (monoterpenes) > PR010209 Menthane monoterpenoids
* Phytochemical compounds > Terpenoids > Monoterpenoids (C10) > Cyclic monoterpenes

Name of this compound: Diosphenol
KEGG compound C09854

## Cross-references
* CAS: 490-03-9
* PubChem: 12041
* ChEBI: 4632
* LIPIDMAPS: LMPR0102090061
* KNApSAcK: C00003042
* J-GLOBAL: J6.041K
